A mathematical model

Component input_values
  values: QLO = 4.9943 L per minute, AUR = 1.3, PRA = 0.00852183 mmHg, HMD = 1

This is Guyton Model: Heart Rate and Stroke Volume (CellML model, repository biosimulations/biosimulations-physiome).

Publication: PMID 4334846

This is a CellML 1.1 version of the Heart Rate and Stroke Volume Module of the Guyton Circulation model. To run, click on "Solve using OpenCell" and all dependent files and components will be imported. To run offline, please download all files from the workspace into the same directory and open "HR_and_SV_parent.cellml" in OpenCell.
This CellML model has not been validated. The equations in this file may contain errors and the output from the model may not conform to the results from the MODSIM program. Due to the differences between procedural code (in this case C-code) and declarative languages (CellML), some aspects of the original model were not able to be encapsulated by the CellML model (such as the damping of variables). Work is underway to fix these omissions and validate the CellML model. We also anticipate that many of these problems will be fixed when the CellML 1.0 models are combined in a CellML 1.1 format.
Arthur Guyton (1919-2003) was an American physiologist who became famous for his 1950s experiments in which he studied the physiology of cardiac output and its relationship with the peripheral circulation. The results of these experiments challenged the conventional wisdom that it was the heart itself that controlled cardiac output. Instead Guyton demonstrated that it was the need of the body tissues for oxygen which was the real regulator of cardiac output. The "Guyton Curves" describe the relationship between right atrial pressures and cardiac output, and they form a foundation for understanding the physiology of circulation.
The Guyton model of fluid, electrolyte, and circulatory regulation is an extensive mathematical model of human circulatory physiology, capable of simulating a variety of experimental conditions, and contains a number of linked subsystems relating to circulation and its neuroendocrine control.
This is a CellML translation of the Guyton model of the regulation of the circulatory system. The complete model consists of separate modules each of which characterise a separate physiological subsystems. The Circulation Dynamics is the primary system, to which other modules/blocks are connected. The other modules characterise the dynamics of the kidney, electrolytes and cell water, thirst and drinking, hormone regulation, autonomic regulation, cardiovascular system etc, and these feedback on the central circulation model. The CellML code in these modules is based on the C code from the programme C-MODSIM created by Dr Jean-Pierre Montani.
This particular CellML model describes the heart rate (HR) and stroke volume output (SVO) which are controlled by autonomic stimulation (AUR), by a direct effect of right atrial pressure (PRA)on the sinus rhythm of the heart, and by an effect of any degree of deterioration of the heart (HMD) on heart rate control.
There are several publications referring to the Guyton model. One of these papers is cited below:
Circulation: Overall Regulation, A.C. Guyton, T.G. Coleman, and H.J. Granger, 1972, Annual Review of Physiology , 34, 13-44. PubMed ID: 4334846